A compound

Properties
Formula: C35H58O
Exact mass: 494.4488
Mol weight: 494.83

Reactions
this compound <=> Tetraprenyl-beta-curcumene + H2O (R10269, EC 4.2.1.137)

The compound described above: Sporulenol
KEGG compound C20475
Also called: (1R,2R,4aS,4bR,6aS,10aS,10bR,12aS)-2,4b,7,7,10a,12a-Hexamethyl-1-[(3R)-3-(4-methylcyclohexa-1,4-dien-1-yl)butyl]octadecahydrochrysen-2-ol

Cross-references
PubChem: 163312212
